Ligand: Klk8
Organism: Mus musculus
Protein name: Kallikrein-8

Receptors in cell-cell communication lists:
F2r (Proteinase-activated receptor 1): listed by CellChatDB v2; KLK signalling; secreted signaling; PMID 34552064